Triacylglycerol biosynthesis in Xenopus tropicalis (Western clawed frog) (Silurana tropicalis)

Class: Glycerolipid metabolism

Member: Diacylglycerol O-acyltransferase 2, gene dgat2, UniProt Q6P342, EC 2.3.1.20, 2.3.1.76
  an acyl-CoA + a 1,2-diacyl-sn-glycerol => a triacyl-sn-glycerol + CoA [RHEA:10868]
  all-trans-retinol + an acyl-CoA => an all-trans-retinyl ester + CoA [RHEA:11488]
  2-(9Z-octadecenoyl)-glycerol + (9Z)-octadecenoyl-CoA => 1,2-di-(9Z-octadecenoyl)-sn-glycerol + CoA [RHEA:37911]
  1,2-di-(9Z-octadecenoyl)-sn-glycerol + (9Z)-octadecenoyl-CoA => 1,2,3-tri-(9Z-octadecenoyl)-glycerol + CoA [RHEA:38219]
  all-trans-retinol + hexadecanoyl-CoA => all-trans-retinyl hexadecanoate + CoA [RHEA:38175]
  1-O-(9Z-octadecenyl)-glycerol + (9Z)-octadecenoyl-CoA => 1-O-(9Z-octadecyl)-3-(9Z-octadecenoyl)-glycerol + CoA [RHEA:55340]
  1-(9Z-octadecenoyl)-glycerol + (9Z)-octadecenoyl-CoA => 1,2-di-(9Z-octadecenoyl)-glycerol + CoA [RHEA:37915]
  1,2-di-(9Z-octadecenoyl)-sn-glycerol + hexadecanoyl-CoA => 1,2-di-(9Z)-octadecenoyl-3-hexadecanoyl-sn-glycerol + CoA [RHEA:38163]
  1,3-di-(9Z-octadecenoyl)-glycerol + (9Z)-octadecenoyl-CoA => 1,2,3-tri-(9Z-octadecenoyl)-glycerol + CoA [RHEA:38435]
  2,3-di-(9Z)-octadecenoyl-sn-glycerol + (9Z)-octadecenoyl-CoA => 1,2,3-tri-(9Z-octadecenoyl)-glycerol + CoA [RHEA:38439]
  2-(9Z-octadecenoyl)-glycerol + hexadecanoyl-CoA => 1-hexadecanoyl-2-(9Z-octadecenoyl)-sn-glycerol + CoA [RHEA:38071]
  Location: Endoplasmic reticulum membrane; Multi-pass membrane protein. Lipid droplet. Cytoplasm, perinuclear region
Member: 2-acylglycerol O-acyltransferase 1, gene mogat1, UniProt Q28C88, EC 2.3.1.22
  a 2-acylglycerol + an acyl-CoA => a 1,2-diacylglycerol + CoA [RHEA:16741]
  a 2-acylglycerol + an acyl-CoA => a 1,2-diacyl-sn-glycerol + CoA [RHEA:32947]
  a 2-acylglycerol + an acyl-CoA => a 2,3-diacyl-sn-glycerol + CoA [RHEA:38467]
  a 1-acylglycerol + an acyl-CoA => a 1,2-diacylglycerol + CoA [RHEA:39943]
  a 1-acylglycerol + an acyl-CoA => a 1,3-diacylglycerol + CoA [RHEA:77571]
  a 1-acyl-sn-glycerol + an acyl-CoA => a 1,3-diacyl-sn-glycerol + CoA [RHEA:77559]
  a 3-acyl-sn-glycerol + an acyl-CoA => a 1,3-diacyl-sn-glycerol + CoA [RHEA:77555]
  Location: Endoplasmic reticulum membrane; Multi-pass membrane protein
  Evidence for the pathway: by similarity
Member: 2-acylglycerol O-acyltransferase 2, gene mogat2, UniProt Q5M8H5, EC 2.3.1.20, 2.3.1.22
  a 2-acylglycerol + an acyl-CoA => a 1,2-diacylglycerol + CoA [RHEA:16741]
  a 2-acylglycerol + an acyl-CoA => a 1,2-diacyl-sn-glycerol + CoA [RHEA:32947]
  a 2-acylglycerol + an acyl-CoA => a 2,3-diacyl-sn-glycerol + CoA [RHEA:38467]
  a 1-acylglycerol + an acyl-CoA => a 1,2-diacylglycerol + CoA [RHEA:39943]
  a 1-acylglycerol + an acyl-CoA => a 1,3-diacylglycerol + CoA [RHEA:77571]
  1-O-alkylglycerol + an acyl-CoA => 1-O-alkyl-3-acylglycerol + CoA [RHEA:77627]
  an acyl-CoA + a 1,2-diacyl-sn-glycerol => a triacyl-sn-glycerol + CoA [RHEA:10868]
  Location: Endoplasmic reticulum membrane; Multi-pass membrane protein. Cytoplasm, perinuclear region
